iECD_1391: Nitrogen Metabolism
Organism: Escherichia coli BL21(DE3)
13 reactions and 16 genes.

- Dopamine + H2O + O2 -> 3,4-Dihydroxyphenylacetaldehyde + Hydrogen peroxide + Ammonium in the periplasm. 4-(2-Aminoethyl)-1,2-benzenediol:oxygen oxidoreductase(deaminating)(flavin-containing) (EC 1.4.3.4, 1.4.9.2, 1.4.3.21, 1.4.99.4), encoded by tynA.
- Allantoin + H2O -> Allantoate + H+ in the cytosol. Allantoinase (EC 3.5.2.5), encoded by allB.
- Cyanate + 3 H+ + Bicarbonate -> 2 CO2 + Ammonium in the cytosol. Cyanate aminohydrolase (EC 4.2.1.104), encoded by cynS.
- H+ + NADH + 2 Nitric oxide -> H2O + Nitrous oxide + NAD+ in the cytosol. NADH:flavorubredoxin oxidoreductase (EC 1.7.1.14), encoded by norV and ygbD.
- Nitrate [periplasm] + Ubiquinol-8 [cytosol] -> H2O [periplasm] + Nitrite [periplasm] + Ubiquinone-8 [cytosol]. Nitrate reductase (Ubiquinol-8), encoded by (napB and napA) and napC and napG and napH.
- 2 H+ [periplasm] + Nitrite [periplasm] + 3 Ubiquinol-8 [cytosol] -> 2 H2O [periplasm] + Ammonium [periplasm] + 3 Ubiquinone-8 [cytosol]. Nitrite Reductase (Ubiquinole-8, periplasm), encoded by nrfA and nrfB and nrfC and nrfD.
- 2 H+ [periplasm] + 3 Menaquinol 8 [cytosol] + Nitrite [periplasm] -> 2 H2O [periplasm] + 3 Menaquinone 8 [cytosol] + Ammonium [periplasm]. Nitrite Reductase (Menaquinole-8, periplasm), encoded by nrfA and nrfB and nrfC and nrfD.
- Menaquinol 8 [cytosol] + Nitrate [periplasm] -> H2O [periplasm] + Menaquinone 8 [cytosol] + Nitrite [periplasm]. Nitrate reductase (Menaquinol-8) (periplasm) (EC 1.7.99.4), encoded by (napB and napA) and napC.
- NADH + 2 Nitric oxide + 2 O2 -> H+ + NAD+ + 2 Nitrate in the cytosol. Nitric oxide dioxygenase (EC 1.14.12.17), encoded by hmpA.
- NADPH + 2 Nitric oxide + 2 O2 -> H+ + NADP+ + 2 Nitrate in the cytosol. Nitric oxide dioxygenase (EC 1.14.12.17), encoded by hmpA.
- H2O + O2 + Phenethylamine -> Hydrogen peroxide + Ammonium + Phenylacetaldehyde in the periplasm. Phenethylamine oxidase (EC 1.4.3.4, 1.4.3.22, 1.4.3.21, 1.4.3.6), encoded by tynA.
- H2O + 2 H+ + (-)-Ureidoglycolate -> CO2 + Glyoxylate + 2 Ammonium in the cytosol. Ureidoglycolate hydrolase (EC 3.5.3.19, 3.5.1.116), encoded by allA.
- H2O + O2 + Tyramine -> 4-Hydroxyphenylacetaldehyde + Hydrogen peroxide + Ammonium in the periplasm. Tyramine:oxygen oxidoreductase(deaminating)(flavin-containing) (periplasm) (EC 1.4.3.4, 1.4.3.22, 1.4.9.2, 1.4.3.21, 1.4.99.4), encoded by tynA.

Genes: tynA, allB, cynS, norV, ygbD, napB, napA, napC, napG, napH, hmpA, nrfA, nrfB, nrfC, nrfD, allA